# Ganglioside GM2(t18:0)

SwissLipids class SLM:000758547.
Synonyms: N-acetyl-beta-D-galactosaminyl-(1->4)-[N-acetyl-alpha-neuraminosyl-(2->3)]-beta-D-galactosyl-(1->4)-beta-D-glucosyl-(1<->1')-ceramide(t18:0)(1-)
Parent class: Ganglioside GM2
Formula: C50H87N3O27R
SMILES: [C@@]1(O[C@H]2[C@H]([C@H](O[C@H]([C@@H]2O)O[C@@H]3[C@H](O[C@@H](OC[C@@H]([C@@H]([C@@H](CCCCCCCCCCCCCC)O)O)NC(=O)*)[C@@H]([C@H]3O)O)CO)CO)O[C@H]4[C@@H]([C@H]([C@@H](O)[C@H](O4)CO)O)NC(C)=O)(O[C@H]([C@H](NC(=O)C)[C@H](C1)O)[C@@H]([C@H](O)CO)O)C([O-])=O
ChEBI: CHEBI:141683
Lipid structures in the class: 85